RHEA:83527: 2-deacetylfuscoatroside + acetyl-CoA = fuscoatroside + CoA

Participants:
- 2-deacetylfuscoatroside: CHEBI:232479; formula C36H59O9, charge -1; SMILES CC(C)[C@@H](C)[C@@]1(C)CC[C@]2(C)C3=C(CC[C@@]2(C)[C@@H]1C(=O)[O-])[C@@]1(C)C[C@@H](O)[C@H](O[C@@H]2O[C@H](CO)[C@@H](O)[C@H](O)[C@H]2O)C(C)(C)[C@@H]1CC3
- acetyl-CoA [acetyl-CoA(4−)]: CHEBI:57288; formula C23H34N7O17P3S, charge -4; SMILES CC(=O)SCCNC(=O)CCNC(=O)[C@H](O)C(C)(C)COP(=O)([O-])OP(=O)([O-])OC[C@H]1O[C@@H](n2cnc3c(N)ncnc32)[C@H](O)[C@@H]1OP(=O)([O-])[O-]
- fuscoatroside: CHEBI:232480; formula C38H61O10, charge -1; SMILES CC(=O)O[C@@H]1C[C@]2(C)C3=C(CC[C@H]2C(C)(C)[C@H]1O[C@@H]1O[C@H](CO)[C@@H](O)[C@H](O)[C@H]1O)[C@@]1(C)CC[C@](C)([C@H](C)C(C)C)[C@@H](C(=O)[O-])[C@]1(C)CC3
- CoA [coenzyme A(4−)]: CHEBI:57287; formula C21H32N7O16P3S, charge -4; SMILES CC(C)(COP(=O)([O-])OP(=O)([O-])OC[C@H]1O[C@@H](n2cnc3c(N)ncnc32)[C@H](O)[C@@H]1OP(=O)([O-])[O-])[C@@H](O)C(=O)NCCC(=O)NCCS
Reaction SMILES (left to right): [H][C@@]12CCC3=C(CC[C@@]4(C)[C@H](C(=O)[O-])[C@@](C)([C@H](C)C(C)C)CC[C@]34C)[C@@]1(C)C[C@@H](O)[C@H](O[C@@H]1O[C@H](CO)[C@@H](O)[C@H](O)[C@H]1O)C2(C)C.CC(=O)SCCNC(=O)CCNC(=O)[C@H](O)C(C)(C)COP(=O)([O-])OP(=O)([O-])OC[C@H]1O[C@@H](N2C=NC3=C2N=CN=C3N)[C@H](O)[C@@H]1OP(=O)([O-])[O-]>>[H][C@@]12CCC3=C(CC[C@@]4(C)[C@H](C(=O)[O-])[C@@](C)([C@H](C)C(C)C)CC[C@]34C)[C@@]1(C)C[C@@H](OC(C)=O)[C@H](O[C@@H]1O[C@H](CO)[C@@H](O)[C@H](O)[C@H]1O)C2(C)C.CC(C)(COP(=O)([O-])OP(=O)([O-])OC[C@H]1O[C@@H](N2C=NC3=C2N=CN=C3N)[C@H](O)[C@@H]1OP(=O)([O-])[O-])[C@@H](O)C(=O)NCCC(=O)NCCS
Status: approved, chemically balanced.

Enzymes curated in Swiss-Prot (1 proteins, 1 organisms):
- Humicola fuscoatra (Tomato root rot fungus): fsoF, Acetyltransferase fsoF (P9WEG8; physiological direction left-to-right; experimental; PMID:38654452)

Literature: PMID:38654452
